Organism: Escherichia coli K-12 MG1655
EC: 1.11.1.6
Location: Cytoplasm (Probable)
General function: Involved in catalase activity
Specific function: Decomposes hydrogen peroxide into water and oxygen; serves to protect cells from the toxic effects of hydrogen peroxide

Reactions:
2 Hydrogen peroxide => Oxygen + 2 Water (PMID 22102590)

Metabolites:
3-Hydroxyanthranilic acid; Cinnavalininate; ferroheme b; Formaldehyde; Heme D; Hydrogen ion; Hydrogen peroxide; Methanol; Oxygen; Superoxide anion; Water

Gene Ontology:
Function: antioxidant activity; binding; catalase activity; cation binding; heme binding; ion binding; iron ion binding; metal ion binding; peroxidase activity; transition metal ion binding
Process: metabolic process; oxidation reduction; response to oxidative stress; response to stimulus; response to stress

References:
PMID 9097039, PMID 9278503, PMID 9144772, PMID 7663946, PMID 16738553, PMID 11455600, PMID 16397293, PMID 10091651, PMID 1987146

Protein: Catalase HPII (katE, b1732, UniProt P21179); also called Hydroxyperoxidase II